Organism: Aspergillus niger

Member: Cytochrome c oxidase polypeptide 5, mitochondrial, gene cox5, UniProt O93980
  Location: Mitochondrion inner membrane; Single-pass membrane protein
  Function: Component of the cytochrome c oxidase, the last enzyme in the mitochondrial electron transport chain which drives oxidative phosphorylation. The respiratory chain contains 3 multisubunit complexes succinate dehydrogenase (complex II, CII), ubiquinol-cytochrome c oxidoreductase (cytochrome b-c1 complex, complex III, CIII) and cytochrome c oxidase (complex IV, CIV), that cooperate to transfer electrons derived from NADH and succinate to molecular oxygen, creating an electrochemical gradient over the inner membrane that drives transmembrane transport and the ATP synthase. Cytochrome c oxidase is the component of the respiratory chain that catalyzes the reduction of oxygen to water. Electrons originating from reduced cytochrome c in the intermembrane space (IMS) are transferred via the dinuclear copper A center (CU(A)) of subunit 2 and heme A of subunit 1 to the active site in subunit 1, a binuclear center (BNC) formed by heme A3 and copper B (CU(B)). The BNC reduces molecular oxygen to 2 water molecules using 4 electrons from cytochrome c in the IMS and 4 protons from the mitochondrial matrix.
  Evidence for the pathway: by similarity

Pathway: oxidative phosphorylation (energy metabolism) in Aspergillus niger.
